# CcpN regulon

Organism: Bacillus halodurans C-125
Source: RegPrecise 3
Regulator type: Transcription factor
Regulation mode: repressor
Size: 2 genes in 2 operons
Method: comparative genomics reconstruction; positions are relative to the first gene's start codon

Regulated operons:
- gapB. Site: TAAAAGTGATATACTATTTAT at -66 (score 4.8). Genes: gapB (BH3149): NADPH-dependent glyceraldehyde-3-phosphate dehydrogenase (EC 1.2.1.13).
- pckA. Site: TAAATGTGTTATACTAAATAA at -60 (score 5.3). Genes: pckA (BH3302): Phosphoenolpyruvate carboxykinase [ATP] (EC 4.1.1.49).

Biological process: Gluconeogenesis
Regulator family: CcpN
Regulator locus tag: BH1372
Regulog: CcpN - Bacillales
